# PANK2
Organism: Homo sapiens
Identifier: Q9BZ23
Protein name: Pantothenate kinase 2, mitochondrial

Regulation collected from pathway and interaction resources:
AR (Androgen receptor) regulates transcription of PANK2 [HTRIdb; PMID 20610535]
FOXN4 (Forkhead box protein N4) induces transcription of PANK2 [TRRUST, DoRothEA confidence D; PMID 20603201]
FOXP3 (Forkhead box protein P3) regulates transcription of PANK2 [HTRIdb; PMID 20554955]
Binding partners, no direction known: YWHAG [HINT, IntAct; PMID 17353931, 33961781, 35271311, 36931259]; YWHAQ [HINT, IntAct, SPIKE; PMID 17353931, 33961781, 36931259]; YWHAZ [HINT, SPIKE; PMID 15161933, 35271311]

Intercellular roles and location: intracellular, transmembrane